DsrC-L-cysteine-S-sulfate (cpd37218) in ModelSEED biochemistry

formula C6H11N2O5R3S3, charge 1; SMILES *[NH2+][C@@H](CS)C(=O)*[NH2+][C@@H](CSS(=O)(=O)[O-])C(*)=O

Synonyms: a [DsrC]-S-sulfo-L-cysteine; a [DsrC]-L-cysteine-S-sulfate

MetaCyc DsrC-L-cysteine-S-sulfate

Formed in:
- 3 H2O + 3 Acceptor + DsrC-persulfides <=> H+ + 3 Donor-H2 + DsrC-L-cysteine-S-sulfate (rxn45719)
Consumed in:
- DsrC-L-cysteine-S-sulfate <=> H+ + Sulfite + DsrC-disulfide-form (rxn47227)